BV6 peptide
Mus musculus, Comparative Toxicogenomics Database, MeSH C582180

Effects on cell and tissue processes:
- necrostatin-1 inhibits the reaction [[TNF protein co-treated with BV6 peptide co-treated with benzyloxycarbonyl-valyl-alanyl-aspartic acid] results in increased positive regulation of necroptotic process], in HT29 Cells (PMID 29496522)
- [TNF protein co-treated with BV6 peptide co-treated with benzyloxycarbonyl-valyl-alanyl-aspartic acid] results in increased positive regulation of necroptotic process, in HT29 Cells (PMID 29496522)
